# Nucleoli fibrillar center;Nucleoplasm
Organism: Homo sapiens
Source: HPA subcellular, additional location

Members (7):
1. ARHGAP32, COIL, LIPA, MAP3K14, OTUD5, TRAF3IP1, ZBED5